# (GlcN)1 (LIdoA)1 (S)3
KEGG glycan G09477

Properties
- Mass: 595.5
- Composition: (GlcN)1 (LIdoA)1 (S)3

Cross-references
- CCSD
- :
- 50690
